LDLR inhibition promotes hepatocellular carcinoma proliferation and metastasis by elevating intracellular cholesterol synthesis through the MEK/ERK signaling pathway
LDLR inhibition promotes hepatocellular carcinoma proliferation and metastasis by elevating intracellular cholesterol synthesis through the MEK/ERK signaling pathway. Ziye Chen, et al. Mol Metab. 2021 Sep;51:101230. PMC8102998, GA1

Figure

Text mining of the figure suggests these Homo sapiens genes: LRP1
